Main steps of arginine metabolism
Emerging Therapies for Acute Myelogenus Leukemia Patients Targeting Apoptosis and Mitochondrial Metabolism. Germana Castelli, et al. Cancers (Basel). 2019 Feb;11(2):260. PMC6406361, F7

Main steps of arginine metabolism. Arginine may be derived from diet or endogenously synthesized from the amino acid citrulline as an immediate precursor. This de novo biosynthetic pathway involves the conversion of citrulline to arginine catalyzed: first by arginosuccinate synthase (ASS1) catalyzing the conversion of citrulline and aspartate to arginosuccinate, with the concomitant use of one molecule of ATP converted to AMP and PPi; then, by arginossuccinate lyase, catalyzing the conversion of one molecule of arginosuccinate into arginine and fumarate. The catabolism of arginine implies either the conversion of arginine to NO, catalyzed by nitric synthases (not shown) or the conversion of arginine to ornithine and urea catalyzed by arginase. Ornithine may generate citrulline through ornithine transcarbamylase (OTC), polyamines through ornithine decarboxylase (ODC) or proline through ornithine amino transferase (OAT).

Possible Homo sapiens genes, matched automatically to the figure's text: OTC, OAT, ASL, ASS1
